MNXR161628: Phospholipid: diacylglycerol acyltransferase (14:0/20:5(5Z,8Z,11Z,14Z,17Z)/20:5(5Z,8Z,11Z,14Z,17Z))

Reaction: 1,2-Diacyl-sn-glycerol(14:0/20:5(5Z,8Z,11Z,14Z,17Z)) (MNXM1091508) + Phosphatidylcholine(14:0/20:5(5Z,8Z,11Z,14Z,17Z)) (MNXM1093714) = 1-14:0-2-lysophosphatidylcholine (MNXM1091648) + Triacylglycerol (14:0/20:5(5Z,8Z,11Z,14Z,17Z)/20:5(5Z,8Z,11Z,14Z,17Z)) (MNXM1094169)
Not balanced or not checked.
Compounds:
- 1,2-Diacyl-sn-glycerol(14:0/20:5(5Z,8Z,11Z,14Z,17Z)) (MNXM1091508; biggM:12dgr140205n3)
- Phosphatidylcholine(14:0/20:5(5Z,8Z,11Z,14Z,17Z)) (MNXM1093714; biggM:pc140205n3)
- 1-14:0-2-lysophosphatidylcholine (MNXM1091648; biggM:1agpc140)
- Triacylglycerol (14:0/20:5(5Z,8Z,11Z,14Z,17Z)/20:5(5Z,8Z,11Z,14Z,17Z)) (MNXM1094169; biggM:tag140205n3205n3)

The same reaction in each source database:
- BiGG PLDAGAT_MYRS_EPA_EPA_PC_1_c (Phospholipid: diacylglycerol acyltransferase (14:0/20:5(5Z,8Z,11Z,14Z,17Z)/20:5(5Z,8Z,11Z,14Z,17Z))): 1-14:0-2-lysophosphatidylcholine + Triacylglycerol (14:0/20:5(5Z,8Z,11Z,14Z,17Z)/20:5(5Z,8Z,11Z,14Z,17Z)) = 1,2-Diacyl-sn-glycerol(14:0/20:5(5Z,8Z,11Z,14Z,17Z)) + Phosphatidylcholine(14:0/20:5(5Z,8Z,11Z,14Z,17Z))
